Ovalbumin (part 2 of 10)
Mus musculus, Comparative Toxicogenomics Database, MeSH D010047

- [Antigens, Bacterial co-treated with Ovalbumin] results in decreased expression of CD36 mRNA (PMID 29067999)
- MYD88 gene mutant form affects the reaction [[Antigens, Bacterial co-treated with Ovalbumin] results in decreased expression of CD36 mRNA] (PMID 29067999)
- [MYD88 gene mutant form affects the susceptibility to [Antigens, Bacterial co-treated with Ovalbumin]] which affects the expression of CD40 mRNA (PMID 29067999)
- [Antigens, Bacterial co-treated with Ovalbumin] results in increased expression of CD44 mRNA (PMID 29067999)
- MYD88 gene mutant form affects the reaction [[Antigens, Bacterial co-treated with Ovalbumin] results in increased expression of CD44 mRNA] (PMID 29067999)
- [MYD88 gene mutant form affects the susceptibility to [Antigens, Bacterial co-treated with Ovalbumin]] which affects the expression of CD48 mRNA (PMID 29067999)
- [Antigens, Bacterial co-treated with Ovalbumin] results in decreased expression of CD5 mRNA (PMID 29067999)
- [MYD88 gene mutant form affects the susceptibility to [Antigens, Bacterial co-treated with Ovalbumin]] which affects the expression of CD53 mRNA (PMID 29067999)
- [Antigens, Bacterial co-treated with Ovalbumin] results in decreased expression of CD55 mRNA (PMID 29067999)
- [MYD88 gene mutant form affects the susceptibility to [Antigens, Bacterial co-treated with Ovalbumin]] which affects the expression of CD55 mRNA (PMID 29067999)
- [Antigens, Bacterial co-treated with Ovalbumin] results in increased expression of CD69 mRNA (PMID 29067999)
- MYD88 gene mutant form affects the reaction [[Antigens, Bacterial co-treated with Ovalbumin] results in increased expression of CD69 mRNA] (PMID 29067999)
- [MYD88 gene mutant form affects the susceptibility to [Antigens, Bacterial co-treated with Ovalbumin]] which affects the expression of CD7 mRNA (PMID 29067999)
- [Antigens, Bacterial co-treated with Ovalbumin] results in decreased expression of CD79B mRNA (PMID 29067999)
- MYD88 gene mutant form affects the reaction [[Antigens, Bacterial co-treated with Ovalbumin] results in decreased expression of CD79B mRNA] (PMID 29067999)
- [Antigens, Bacterial co-treated with Ovalbumin] results in increased expression of CD80 mRNA (PMID 29067999)
- MYD88 gene mutant form affects the reaction [[Antigens, Bacterial co-treated with Ovalbumin] results in increased expression of CD80 mRNA] (PMID 29067999)
- [MYD88 gene mutant form affects the susceptibility to [Antigens, Bacterial co-treated with Ovalbumin]] which affects the expression of CD81 mRNA (PMID 29067999)
- [Antigens, Bacterial co-treated with Ovalbumin] results in increased expression of CD82 mRNA (PMID 29067999)
- [Antigens, Bacterial co-treated with Ovalbumin] results in increased expression of CD83 mRNA (PMID 29067999)
- MYD88 gene mutant form affects the reaction [[Antigens, Bacterial co-treated with Ovalbumin] results in increased expression of CD83 mRNA] (PMID 29067999)
- [Antigens, Bacterial co-treated with Ovalbumin] results in increased expression of CD86 mRNA (PMID 29067999)
- [Antigens, Bacterial co-treated with Ovalbumin] results in increased expression of CD99 mRNA (PMID 29067999)
- [asarum oil results in increased abundance of Oils, Volatile] inhibits the reaction [[Ovalbumin co-treated with Particulate Matter] results in decreased expression of CDH1 protein] (PMID 35335934)
- Dexamethasone inhibits the reaction [[Ovalbumin co-treated with Particulate Matter] results in decreased expression of CDH1 protein] (PMID 35335934)
- [Ovalbumin co-treated with Particulate Matter] results in decreased expression of CDH1 protein (PMID 35335934)
- [asarum oil results in increased abundance of Oils, Volatile] inhibits the reaction [[Ovalbumin co-treated with Particulate Matter] results in increased expression of CDH2 protein] (PMID 35335934)
- Dexamethasone inhibits the reaction [[Ovalbumin co-treated with Particulate Matter] results in increased expression of CDH2 protein] (PMID 35335934)
- [Ovalbumin co-treated with Particulate Matter] results in increased expression of CDH2 protein (PMID 35335934)
- [Antigens, Bacterial co-treated with Ovalbumin] results in increased expression of CDKN1A mRNA (PMID 29067999)
- MYD88 gene mutant form affects the reaction [[Antigens, Bacterial co-treated with Ovalbumin] results in increased expression of CDKN1A mRNA] (PMID 29067999)
- [Antigens, Bacterial co-treated with Ovalbumin] results in increased expression of CEACAM1 mRNA (PMID 29067999)
- MYD88 gene mutant form affects the reaction [[Antigens, Bacterial co-treated with Ovalbumin] results in increased expression of CEACAM1 mRNA] (PMID 29067999)
- [Antigens, Bacterial co-treated with Ovalbumin] results in increased expression of CEBPB mRNA (PMID 29067999)
- MYD88 gene mutant form affects the reaction [[Antigens, Bacterial co-treated with Ovalbumin] results in increased expression of CEBPB mRNA] (PMID 29067999)
- [Antigens, Bacterial co-treated with Ovalbumin] results in increased expression of CFB mRNA (PMID 29067999)
- MYD88 gene mutant form affects the reaction [[Antigens, Bacterial co-treated with Ovalbumin] results in increased expression of CFB mRNA] (PMID 29067999)
- [MYD88 gene mutant form affects the susceptibility to [Antigens, Bacterial co-treated with Ovalbumin]] which affects the expression of CFD mRNA (PMID 29067999)
- [MYD88 gene mutant form affects the susceptibility to [Antigens, Bacterial co-treated with Ovalbumin]] which affects the expression of CFP mRNA (PMID 29067999)
- [[Air Pollutants results in increased abundance of Particulate Matter] which co-treated with Ovalbumin] results in increased expression of CHI3L1 mRNA (PMID 32846909)
- Emodin inhibits the reaction [Ovalbumin results in increased expression of CHIA mRNA] (PMID 22484343)
- Emodin inhibits the reaction [Ovalbumin results in increased expression of CHIL4 mRNA] (PMID 22484343)
- Dexamethasone inhibits the reaction [Ovalbumin results in decreased expression of CHRM4 mRNA] (PMID 37004399)
- wogonin inhibits the reaction [Ovalbumin results in decreased expression of CHRM4 mRNA] (PMID 37004399)
- [MYD88 gene mutant form affects the susceptibility to [Antigens, Bacterial co-treated with Ovalbumin]] which affects the expression of CIITA mRNA (PMID 29067999)
- [Antigens, Bacterial co-treated with Ovalbumin] results in increased expression of CISH mRNA (PMID 29067999)
- MYD88 gene mutant form affects the reaction [[Antigens, Bacterial co-treated with Ovalbumin] results in increased expression of CISH mRNA] (PMID 29067999)
- [[Air Pollutants results in increased abundance of Particulate Matter] which co-treated with Ovalbumin] results in increased expression of CLCA1 mRNA (PMID 36068749)
- [Ovalbumin co-treated with Acrolein] results in increased expression of CLDN17 protein (PMID 30608172)
- [Ovalbumin co-treated with Acrolein] results in increased expression of CLDN4 protein (PMID 30608172)
- [Ovalbumin co-treated with Acrolein] results in increased expression of CLDN5 protein (PMID 30608172)
- [[Air Pollutants results in increased abundance of Particulate Matter] which co-treated with Ovalbumin] results in increased expression of CLEC4D mRNA (PMID 32846909)
- [Antigens, Bacterial co-treated with Ovalbumin] results in increased expression of CLEC4E mRNA (PMID 29067999)
- MYD88 gene mutant form affects the reaction [[Antigens, Bacterial co-treated with Ovalbumin] results in increased expression of CLEC4E mRNA] (PMID 29067999)
- [Antigens, Bacterial co-treated with Ovalbumin] results in increased expression of CLEC5A mRNA (PMID 29067999)
- MYD88 gene mutant form affects the reaction [[Antigens, Bacterial co-treated with Ovalbumin] results in increased expression of CLEC5A mRNA] (PMID 29067999)
- [Antigens, Bacterial co-treated with Ovalbumin] results in increased expression of CLU mRNA (PMID 29067999)
- MYD88 gene mutant form affects the reaction [[Antigens, Bacterial co-treated with Ovalbumin] results in increased expression of CLU mRNA] (PMID 29067999)
- [asarum oil results in increased abundance of Oils, Volatile] inhibits the reaction [[Ovalbumin co-treated with Particulate Matter] results in increased expression of COL1A1 mRNA] (PMID 35335934)
- Dexamethasone inhibits the reaction [[Ovalbumin co-treated with Particulate Matter] results in increased expression of COL1A1 mRNA] (PMID 35335934)
- lipoxin A4 inhibits the reaction [Ovalbumin results in increased expression of COL1A1 mRNA] (PMID 34537180)
- [Ovalbumin co-treated with Particulate Matter] results in increased expression of COL1A1 mRNA (PMID 35335934)
- lipoxin A4 inhibits the reaction [Ovalbumin results in increased expression of COL1A2 protein] (PMID 34537180)
- [asarum oil results in increased abundance of Oils, Volatile] inhibits the reaction [[Ovalbumin co-treated with Particulate Matter] results in increased expression of COL3A1 mRNA] (PMID 35335934)
- Dexamethasone inhibits the reaction [[Ovalbumin co-treated with Particulate Matter] results in increased expression of COL3A1 mRNA] (PMID 35335934)
- [Ovalbumin co-treated with Particulate Matter] results in increased expression of COL3A1 mRNA (PMID 35335934)
- [MYD88 gene mutant form affects the susceptibility to [Antigens, Bacterial co-treated with Ovalbumin]] which affects the expression of CR2 mRNA (PMID 29067999)
- [Antigens, Bacterial co-treated with Ovalbumin] results in increased expression of CRLF2 mRNA (PMID 29067999)
- MYD88 gene mutant form affects the reaction [[Antigens, Bacterial co-treated with Ovalbumin] results in increased expression of CRLF2 mRNA] (PMID 29067999)
- nonylphenol promotes the reaction [[Ovalbumin co-treated with Aluminum Hydroxide] results in increased expression of CRLF2 mRNA] (PMID 36029577)
- nonylphenol promotes the reaction [[Ovalbumin co-treated with Aluminum Hydroxide] results in increased expression of CRLF2 protein] (PMID 36029577)
- [Ovalbumin co-treated with Aluminum Hydroxide] results in increased expression of CRLF2 mRNA (PMID 36029577)
- [Ovalbumin co-treated with Aluminum Hydroxide] results in increased expression of CRLF2 protein (PMID 36029577)
- [Antigens, Bacterial co-treated with Ovalbumin] results in increased expression of CSF1 mRNA (PMID 29067999)
- MYD88 gene mutant form affects the reaction [[Antigens, Bacterial co-treated with Ovalbumin] results in increased expression of CSF1 mRNA] (PMID 29067999)
- [Antigens, Bacterial co-treated with Ovalbumin] results in increased expression of CSF2 mRNA (PMID 29067999)
- MYD88 gene mutant form inhibits the reaction [[Antigens, Bacterial co-treated with Ovalbumin] results in increased expression of CSF2 mRNA] (PMID 29067999)
- Particulate Matter promotes the reaction [Ovalbumin results in increased expression of CSF2 protein] (PMID 30969813)
- [Antigens, Bacterial co-treated with Ovalbumin] results in increased expression of CSF2RB mRNA (PMID 29067999)
- MYD88 gene mutant form affects the reaction [[Antigens, Bacterial co-treated with Ovalbumin] results in increased expression of CSF2RB mRNA] (PMID 29067999)
- [[Air Pollutants results in increased abundance of Ozone] which co-treated with Ovalbumin] results in increased expression of CSF3 mRNA (PMID 24188200)
- [[Air Pollutants results in increased abundance of Particulate Matter] which co-treated with Ovalbumin] results in increased expression of CSF3R mRNA (PMID 32846909)
- [Antigens, Bacterial co-treated with Ovalbumin] results in increased expression of CSF3R mRNA (PMID 29067999)
- MYD88 gene mutant form affects the reaction [[Antigens, Bacterial co-treated with Ovalbumin] results in increased expression of CSF3R mRNA] (PMID 29067999)
- [[Air Pollutants results in increased abundance of Particulate Matter] which co-treated with Ovalbumin] results in increased expression of CSTA3 mRNA (PMID 32846909)
- [[Air Pollutants results in increased abundance of Particulate Matter] which co-treated with Ovalbumin] results in increased expression of CSTDC5 mRNA (PMID 32846909)
- [[Air Pollutants results in increased abundance of Particulate Matter] which co-treated with Ovalbumin] results in increased expression of CSTDC6 mRNA (PMID 32846909)
- [Antigens, Bacterial co-treated with Ovalbumin] results in increased expression of CTLA4 mRNA (PMID 29067999)
- [MYD88 gene mutant form affects the susceptibility to [Antigens, Bacterial co-treated with Ovalbumin]] which affects the expression of CTNNB1 mRNA (PMID 29067999)
- [MYD88 gene mutant form affects the susceptibility to [Antigens, Bacterial co-treated with Ovalbumin]] which affects the expression of CTSC mRNA (PMID 29067999)
- [MYD88 gene mutant form affects the susceptibility to [Antigens, Bacterial co-treated with Ovalbumin]] which affects the expression of CX3CL1 mRNA (PMID 29067999)
- [Antigens, Bacterial co-treated with Ovalbumin] results in decreased expression of CX3CR1 mRNA (PMID 29067999)
- MYD88 gene mutant form affects the reaction [[Antigens, Bacterial co-treated with Ovalbumin] results in decreased expression of CX3CR1 mRNA] (PMID 29067999)
- [[Air Pollutants results in increased abundance of Ozone] which co-treated with Ovalbumin] results in increased expression of CXCL1 mRNA (PMID 24188200)
- [[Air Pollutants results in increased abundance of Particulate Matter] which co-treated with Ovalbumin] results in increased expression of CXCL1 mRNA (PMID 32846909)
- [alpha-Tocopherol co-treated with SB 239063] inhibits the reaction [Ozone promotes the reaction [Ovalbumin results in increased expression of CXCL1 mRNA]] (PMID 29284473)
- [Antigens, Bacterial co-treated with Ovalbumin] results in increased expression of CXCL1 mRNA (PMID 29067999)
- Dexamethasone inhibits the reaction [[Ovalbumin co-treated with aluminum sulfate] results in increased secretion of CXCL1 protein] (PMID 27660012)
- Gu-Ben-Fang-Xiao decoction inhibits the reaction [[Ovalbumin co-treated with aluminum sulfate] results in increased secretion of CXCL1 protein] (PMID 27660012)
- MYD88 gene mutant form affects the reaction [[Antigens, Bacterial co-treated with Ovalbumin] results in increased expression of CXCL1 mRNA] (PMID 29067999)
- MYD88 gene mutant form inhibits the reaction [[Ovalbumin co-treated with Dust] results in increased expression of CXCL1 protein] (PMID 26882889)
- [Ovalbumin co-treated with aluminum sulfate] results in increased secretion of CXCL1 protein (PMID 27660012)
- [Ovalbumin co-treated with bisphenol A] results in increased expression of and results in increased secretion of CXCL1 protein (PMID 29737898)
- [Ovalbumin co-treated with Dust] results in increased expression of CXCL1 protein (PMID 26882889)
- [Ovalbumin co-treated with Ozone] results in increased expression of CXCL1 mRNA (PMID 29284473)
- [Ovalbumin co-treated with Ozone] results in increased expression of CXCL1 protein (PMID 34760922)
- Ozone promotes the reaction [Ovalbumin results in increased expression of CXCL1 mRNA] (PMID 25287866)
- Polymyxin B inhibits the reaction [[Ovalbumin co-treated with Dust] results in increased expression of CXCL1 protein] (PMID 26882889)
- [Antigens, Bacterial co-treated with Ovalbumin] results in increased expression of CXCL10 mRNA (PMID 29067999)
- [Antigens, Bacterial co-treated with Ovalbumin] results in increased expression of CXCL11 mRNA (PMID 29067999)
- [Antigens, Bacterial co-treated with Ovalbumin] results in decreased expression of CXCL12 mRNA (PMID 29067999)
- [bisphenol A affects the susceptibility to Ovalbumin] which results in increased expression of CXCL12 protein (PMID 29737898)
- [Antigens, Bacterial co-treated with Ovalbumin] results in increased expression of CXCL13 mRNA (PMID 29067999)
- MYD88 gene mutant form affects the reaction [[Antigens, Bacterial co-treated with Ovalbumin] results in increased expression of CXCL13 mRNA] (PMID 29067999)
- [Antigens, Bacterial co-treated with Ovalbumin] results in decreased expression of CXCL15 mRNA (PMID 29067999)
- atractylodin inhibits the reaction [Ovalbumin results in increased expression of CXCL15 mRNA] (PMID 34152691)
- [Ovalbumin co-treated with aluminum sulfate] results in increased secretion of CXCL2 protein (PMID 27660012)
- [Antigens, Bacterial co-treated with Ovalbumin] results in increased expression of CXCL3 mRNA (PMID 29067999)
- MYD88 gene mutant form affects the reaction [[Antigens, Bacterial co-treated with Ovalbumin] results in increased expression of CXCL3 mRNA] (PMID 29067999)
- Ovalbumin promotes the reaction [Particulate Matter results in increased expression of CXCL8 protein] (PMID 30969813)
- [Antigens, Bacterial co-treated with Ovalbumin] results in increased expression of CXCL9 mRNA (PMID 29067999)
- MYD88 gene mutant form affects the reaction [[Antigens, Bacterial co-treated with Ovalbumin] results in increased expression of CXCL9 mRNA] (PMID 29067999)
- [Antigens, Bacterial co-treated with Ovalbumin] results in increased expression of CXCR1 mRNA (PMID 29067999)
- MYD88 gene mutant form affects the reaction [[Antigens, Bacterial co-treated with Ovalbumin] results in increased expression of CXCR1 mRNA] (PMID 29067999)
- [Antigens, Bacterial co-treated with Ovalbumin] results in increased expression of CXCR2 mRNA (PMID 29067999)
- MYD88 gene mutant form affects the reaction [[Antigens, Bacterial co-treated with Ovalbumin] results in increased expression of CXCR2 mRNA] (PMID 29067999)
- [Antigens, Bacterial co-treated with Ovalbumin] results in decreased expression of CXCR3 mRNA (PMID 29067999)
- MYD88 gene mutant form affects the reaction [[Antigens, Bacterial co-treated with Ovalbumin] results in decreased expression of CXCR3 mRNA] (PMID 29067999)
- [MYD88 gene mutant form affects the susceptibility to [Antigens, Bacterial co-treated with Ovalbumin]] which affects the expression of CXCR4 mRNA (PMID 29067999)
- [MYD88 gene mutant form affects the susceptibility to [Antigens, Bacterial co-treated with Ovalbumin]] which affects the expression of CXCR5 mRNA (PMID 29067999)
- [Antigens, Bacterial co-treated with Ovalbumin] results in decreased expression of CXCR6 mRNA (PMID 29067999)
- MYD88 gene mutant form affects the reaction [[Antigens, Bacterial co-treated with Ovalbumin] results in decreased expression of CXCR6 mRNA] (PMID 29067999)
- [MYD88 gene mutant form affects the susceptibility to [Antigens, Bacterial co-treated with Ovalbumin]] which affects the expression of CYBB mRNA (PMID 29067999)
- Gu-Ben-Fang-Xiao decoction inhibits the reaction [[Ovalbumin co-treated with aluminum sulfate] results in increased expression of DDIT3 mRNA] (PMID 27660012)
- Gu-Ben-Fang-Xiao decoction inhibits the reaction [[Ovalbumin co-treated with aluminum sulfate] results in increased expression of DDIT3 protein] (PMID 27660012)
- montelukast inhibits the reaction [[Ovalbumin co-treated with aluminum sulfate] results in increased expression of DDIT3 mRNA] (PMID 27660012)
- montelukast inhibits the reaction [[Ovalbumin co-treated with aluminum sulfate] results in increased expression of DDIT3 protein] (PMID 27660012)
- [Ovalbumin co-treated with aluminum sulfate] results in increased expression of DDIT3 mRNA (PMID 27660012)
- [Ovalbumin co-treated with aluminum sulfate] results in increased expression of DDIT3 protein (PMID 27660012)
- Dexamethasone inhibits the reaction [Ovalbumin results in increased expression of DIO1 mRNA] (PMID 37004399)
- wogonin inhibits the reaction [Ovalbumin results in increased expression of DIO1 mRNA] (PMID 37004399)
- 2-(2-amino-3-methoxyphenyl)-4H-1-benzopyran-4-one inhibits the reaction [Particulate Matter promotes the reaction [[ovalbumin-alum co-treated with Ovalbumin] results in increased expression of DNMT1 protein]] (PMID 30481581)
- Decitabine inhibits the reaction [Particulate Matter promotes the reaction [[ovalbumin-alum co-treated with Ovalbumin] results in increased expression of DNMT1 protein]] (PMID 30481581)
- [ovalbumin-alum co-treated with Ovalbumin] promotes the reaction [Particulate Matter results in increased expression of DNMT1 protein] (PMID 30481581)
- [ovalbumin-alum co-treated with Ovalbumin] results in increased expression of DNMT1 protein (PMID 30481581)
- Particulate Matter promotes the reaction [[ovalbumin-alum co-treated with Ovalbumin] results in increased expression of DNMT1 protein] (PMID 30481581)
- 2-(2-amino-3-methoxyphenyl)-4H-1-benzopyran-4-one inhibits the reaction [Particulate Matter promotes the reaction [[ovalbumin-alum co-treated with Ovalbumin] results in increased expression of DNMT3A protein]] (PMID 30481581)
- Decitabine inhibits the reaction [Particulate Matter promotes the reaction [[ovalbumin-alum co-treated with Ovalbumin] results in increased expression of DNMT3A protein]] (PMID 30481581)
- [ovalbumin-alum co-treated with Ovalbumin] promotes the reaction [Particulate Matter results in increased expression of DNMT3A protein] (PMID 30481581)
- [ovalbumin-alum co-treated with Ovalbumin] results in increased expression of DNMT3A protein (PMID 30481581)
- Particulate Matter promotes the reaction [[ovalbumin-alum co-treated with Ovalbumin] results in increased expression of DNMT3A protein] (PMID 30481581)
- 2-(2-amino-3-methoxyphenyl)-4H-1-benzopyran-4-one inhibits the reaction [Particulate Matter promotes the reaction [[ovalbumin-alum co-treated with Ovalbumin] results in increased expression of DNMT3B protein]] (PMID 30481581)
- Decitabine inhibits the reaction [Particulate Matter promotes the reaction [[ovalbumin-alum co-treated with Ovalbumin] results in increased expression of DNMT3B protein]] (PMID 30481581)
- [ovalbumin-alum co-treated with Ovalbumin] promotes the reaction [Particulate Matter results in increased expression of DNMT3B protein] (PMID 30481581)
- [ovalbumin-alum co-treated with Ovalbumin] results in increased expression of DNMT3B protein (PMID 30481581)
- Particulate Matter promotes the reaction [[ovalbumin-alum co-treated with Ovalbumin] results in increased expression of DNMT3B protein] (PMID 30481581)
- [Antigens, Bacterial co-treated with Ovalbumin] results in decreased expression of DPP4 mRNA (PMID 29067999)
- MYD88 gene mutant form affects the reaction [[Antigens, Bacterial co-treated with Ovalbumin] results in decreased expression of DPP4 mRNA] (PMID 29067999)
- [Air Pollutants results in increased abundance of Ozone] promotes the reaction [Ovalbumin results in decreased expression of DUSP1 protein] (PMID 24188200)
- Dexamethasone inhibits the reaction [Ovalbumin results in decreased expression of DUSP1 protein] (PMID 24188200)
- Dexamethasone promotes the reaction [Ovalbumin results in increased expression of DUSP1 mRNA] (PMID 25287866)
- Dexamethasone promotes the reaction [Ovalbumin results in increased expression of DUSP1 protein modified form] (PMID 25287866)
- Ozone promotes the reaction [Ovalbumin results in increased expression of DUSP1 mRNA] (PMID 25287866)
- SB 239063 inhibits the reaction [[Air Pollutants results in increased abundance of Ozone] promotes the reaction [Ovalbumin results in decreased expression of DUSP1 protein]] (PMID 24188200)
- [Antigens, Bacterial co-treated with Ovalbumin] results in increased expression of EBI3 mRNA (PMID 29067999)
- MYD88 gene mutant form affects the reaction [[Antigens, Bacterial co-treated with Ovalbumin] results in increased expression of EBI3 mRNA] (PMID 29067999)
- [Aluminum Hydroxide co-treated with Ovalbumin] affects the expression of EGFR mRNA (PMID 36855022)
- cang er zi wan affects the reaction [[Aluminum Hydroxide co-treated with Ovalbumin] affects the expression of EGFR mRNA] (PMID 36855022)
- Gu-Ben-Fang-Xiao decoction inhibits the reaction [[Ovalbumin co-treated with aluminum sulfate] results in increased expression of EIF2AK3 mRNA] (PMID 27660012)
- Gu-Ben-Fang-Xiao decoction inhibits the reaction [[Ovalbumin co-treated with aluminum sulfate] results in increased expression of EIF2AK3 protein] (PMID 27660012)
- montelukast inhibits the reaction [[Ovalbumin co-treated with aluminum sulfate] results in increased expression of EIF2AK3 mRNA] (PMID 27660012)
- [Ovalbumin co-treated with aluminum sulfate] results in increased expression of EIF2AK3 mRNA (PMID 27660012)
- [Ovalbumin co-treated with aluminum sulfate] results in increased expression of EIF2AK3 protein (PMID 27660012)
- Dexamethasone inhibits the reaction [[Ovalbumin co-treated with aluminum sulfate] results in increased expression of EIF2S1 mRNA] (PMID 27660012)
- Gu-Ben-Fang-Xiao decoction inhibits the reaction [[Ovalbumin co-treated with aluminum sulfate] results in increased expression of EIF2S1 mRNA] (PMID 27660012)
- Gu-Ben-Fang-Xiao decoction inhibits the reaction [[Ovalbumin co-treated with aluminum sulfate] results in increased phosphorylation of EIF2S1 protein] (PMID 27660012)
- [Ovalbumin co-treated with aluminum sulfate] results in increased expression of and results in increased phosphorylation of EIF2S1 protein (PMID 27660012)
- [Ovalbumin co-treated with aluminum sulfate] results in increased expression of EIF2S1 mRNA (PMID 27660012)
- [Antigens, Bacterial co-treated with Ovalbumin] results in increased expression of ENTPD1 mRNA (PMID 29067999)
- [MYD88 gene mutant form affects the susceptibility to [Antigens, Bacterial co-treated with Ovalbumin]] which affects the expression of ENTPD1 mRNA (PMID 29067999)
- [MYD88 gene mutant form affects the susceptibility to [Antigens, Bacterial co-treated with Ovalbumin]] which affects the expression of EOMES mRNA (PMID 29067999)
- Curcumin inhibits the reaction [[Ovalbumin co-treated with lipopolysaccharide, Escherichia coli O111 B4] results in increased activity of EPX protein] (PMID 34998855)
- [Dexamethasone co-treated with Curcumin] inhibits the reaction [[Ovalbumin co-treated with lipopolysaccharide, Escherichia coli O111 B4] results in increased activity of EPX protein] (PMID 34998855)
- Dexamethasone inhibits the reaction [[Ovalbumin co-treated with lipopolysaccharide, Escherichia coli O111 B4] results in increased activity of EPX protein] (PMID 34998855)
- [Ovalbumin co-treated with lipopolysaccharide, Escherichia coli O111 B4] results in increased activity of EPX protein (PMID 34998855)
- PH 163 inhibits the reaction [Ovalbumin results in increased expression of EPX protein] (PMID 12794006)
- verlukast inhibits the reaction [Ovalbumin results in increased expression of EPX protein] (PMID 12794006)
- zileuton inhibits the reaction [Ovalbumin results in increased expression of EPX protein] (PMID 12794006)
- Dexamethasone inhibits the reaction [[Ovalbumin co-treated with aluminum sulfate] results in increased expression of ERN1 mRNA] (PMID 27660012)
- Dexamethasone inhibits the reaction [[Ovalbumin co-treated with aluminum sulfate] results in increased expression of ERN1 protein] (PMID 27660012)
- Gu-Ben-Fang-Xiao decoction inhibits the reaction [[Ovalbumin co-treated with aluminum sulfate] results in increased expression of ERN1 mRNA] (PMID 27660012)
- Gu-Ben-Fang-Xiao decoction inhibits the reaction [[Ovalbumin co-treated with aluminum sulfate] results in increased expression of ERN1 protein] (PMID 27660012)
- montelukast inhibits the reaction [[Ovalbumin co-treated with aluminum sulfate] results in increased expression of ERN1 mRNA] (PMID 27660012)
- montelukast inhibits the reaction [[Ovalbumin co-treated with aluminum sulfate] results in increased expression of ERN1 protein] (PMID 27660012)
- [Ovalbumin co-treated with aluminum sulfate] results in increased expression of ERN1 mRNA (PMID 27660012)
- [Ovalbumin co-treated with aluminum sulfate] results in increased expression of ERN1 protein (PMID 27660012)
- [bisphenol A co-treated with Ovalbumin] results in decreased expression of ESR2 mRNA (PMID 31788436)
- bisphenol A inhibits the reaction [Ovalbumin results in decreased expression of ESR2 mRNA] (PMID 29737898)
- [MYD88 gene mutant form affects the susceptibility to [Antigens, Bacterial co-treated with Ovalbumin]] which affects the expression of FADD mRNA (PMID 29067999)
- [Antigens, Bacterial co-treated with Ovalbumin] results in increased expression of FAS mRNA (PMID 29067999)
- MYD88 gene mutant form affects the reaction [[Antigens, Bacterial co-treated with Ovalbumin] results in increased expression of FAS mRNA] (PMID 29067999)
- [[Air Pollutants results in increased abundance of Particulate Matter] which co-treated with Ovalbumin] results in increased expression of FASN mRNA (PMID 32846909)
- [Antigens, Bacterial co-treated with Ovalbumin] results in increased expression of FCER1G mRNA (PMID 29067999)
- MYD88 gene mutant form affects the reaction [[Antigens, Bacterial co-treated with Ovalbumin] results in increased expression of FCER1G mRNA] (PMID 29067999)
- [MYD88 gene mutant form affects the susceptibility to [Antigens, Bacterial co-treated with Ovalbumin]] which affects the expression of FCGR1 mRNA (PMID 29067999)
- [Antigens, Bacterial co-treated with Ovalbumin] results in increased expression of FCGR2B mRNA (PMID 29067999)
- MYD88 gene mutant form affects the reaction [[Antigens, Bacterial co-treated with Ovalbumin] results in increased expression of FCGR2B mRNA] (PMID 29067999)
- [Antigens, Bacterial co-treated with Ovalbumin] results in increased expression of FCGR3 mRNA (PMID 29067999)
- MYD88 gene mutant form affects the reaction [[Antigens, Bacterial co-treated with Ovalbumin] results in increased expression of FCGR3 mRNA] (PMID 29067999)
